1-O-(2-acetamido-2-deoxy-alpha-D-glucopyranosyl)-D-myo-inositol-3-phosphate (cpd23173) in ModelSEED biochemistry

formula C14H24NO14P, charge -2, mass 463.0; SMILES CC(=O)N[C@H]1[C@@H](O[C@@H]2[C@H](O)[C@H](OP(=O)([O-])[O-])[C@@H](O)[C@H](O)[C@H]2O)O[C@H](CO)[C@@H](O)[C@@H]1O; InChIKey CHTTVMDQGBOCME-DNSWDBFXSA-L

Synonyms: 1-O-(2-acetamido-2-deoxy-alpha-D-glucopyranosyl)-1D-myo-inositol 3-phosphate; GlcNAc-Ins-P

MetaCyc CPD-11975

Formed in:
- UDP-N-acetylglucosamine + Inositol 3-phosphate <=> UDP + H+ + 1-O-(2-acetamido-2-deoxy-alpha-D-glucopyranosyl)-D-myo-inositol-3-phosphate (rxn24165, EC 2.4.1.250)
Consumed in:
- H2O + 1-O-(2-acetamido-2-deoxy-alpha-D-glucopyranosyl)-D-myo-inositol-3-phosphate => Phosphate + 1-O-[2-(Acetylamino)-2-deoxy-alpha-D-glucopyranosyl]-D-myo-Inositol (rxn21315)